Aggrephagy

Organism: Homo sapiens
Source: Reactome R-HSA-9646399; GO: aggrephagy (GO:0035973)

Parent pathway: Selective autophagy

When the capacity of the proteosome to degrade misfolded proteins is limited, the alternate route to eliminate denatured proteins is via forming aggresomes - a process known as aggrephagy. Aggresome formation starts with ubiquitination of misfolded proteins following transport to the microtubule-organizing center (MTOC) with the help of dynein motor proteins. At the MTOC the cargo is encapsulated with intermediate filament proteins to result in the aggresome. Subsequently, this aggresome recruits chaperones that result in its autophagic elimination (Garcia Mata R et al. 2002).
References, PMID: 12010457

Steps in order:

Reaction 1: E2 enzyme UBE2N:UBE2V1 binds ubiquitin
Ubiquitination is the covalent attachment of ubiquitin molecules to substrate proteins with three enzymatic steps - E1 ubiquitin activation, E2 ubiquitin conjugation and E3 ubiquitin protein ligase. UBE2V1 and UBE2N are E2 ubiquitin-conjugating enzymes that form a complex and bind ubiquitin molecules at K63. This leads to the additional binding of ubiquitin entities and formation of a polyubiquitin chain (Hofmann RM et al. 1999). Experiments confirming this finding were performed in yeast cells.
UBE2N:UBE2V1 + ubiquitin → Ub:UBE2N:UBE2V1
Compartment: cytosol
Where:
  UBE2N:UBE2V1 = complex of UBE2V1, UBE2N(1-152)
  ubiquitin = any of RPS27A(1-76), UBA52(1-76), UBB(1-76), UBB(77-152), UBB(153-228), UBC(1-76), UBC(77-152), UBC(153-228), UBC(229-304), UBC(305-380), UBC(381-456), UBC(457-532), UBC(533-608), UBC(609-684)
  Ub:UBE2N:UBE2V1 = complex of UBE2N:UBE2V1, ubiquitin
References, PMID: 10089880
Followed by: step 2

Reaction 2: Parkin binds Ub:UBE2N:UBE2V1
Ubiquitination is the covalent attachment of ubiquitin molecules to substrate proteins with three enzymatic steps - E1 ubiquitin activation, E2 ubiquitin conjugation and E3 ubiquitin protein ligase. UBE2V1 and UBE2N are E2 ubiquitin-conjugating enzymes that form a complex and bind ubiquitin molecules at K63. Consequently, the E3 ligase PRKN (Parkin) binds this complex and facilitates the addition of more ubiquitin molecules. (Olzmann JA et al. 2007).
Ub:UBE2N:UBE2V1 + PRKN → Ub:UBE2N:UBE2V1:PRKN
Compartment: cytosol
Where:
  Ub:UBE2N:UBE2V1:PRKN = complex of Ub:UBE2N:UBE2V1, PRKN
References, PMID: 17846173
Followed by: step 5

Reaction 3: ROS positively regulates misfolding of cilia proteins
Accumulation of excessive reactive oxygen species (ROS) within cells results in oxidative stress. This stress can trigger proteins misfolding and make them dysfunctional. Cilia proteins are damaged when subjected to oxidative stress and may be targeted to the autophagy machinery. This results in the shortening of the cilium (Lam HC et al. 2013, Kim JI et al. 2013). Experiments leading to this finding were performed in mice.
Cilia proteins → Misfolded cilia proteins
Compartment: cilium
Positive regulators: ROS
Where:
  Cilia proteins = any of IFT88, ARL13B, CETN1, PCNT
  Misfolded cilia proteins = any of Misfolded ARL13B, Misfolded CETN1, Misfolded IFT88, Misfolded PCNT
  ROS = reactive oxygen species
References, PMID: 23515720, 24200693
Followed by: step 4

Reaction 4: Misfolded proteins translocate from cilium to cytosol
Cellular stress factors damage several cilia proteins and result in their misfolding. These misfolded proteins are translocated into the cytosol of the cell where they are ubiquitinated and eliminated (Lam HC et al. 2013). Confirmatory experiments were performed in mice.
Misfolded cilia proteins [cilium] → Misfolded cilia proteins [cytosol]
References, PMID: 24200693
Followed by: step 5

Reaction 5: Misfolded proteins bind PRKN:UBE2N:UBE2V1:Ub
Stress factors damage and misfold cilia proteins, which are then translocated to the cytosol. Here, they are ubiquitinated via the UBE2N:UBE2V1:Parkin complex. The E3 ligase Parkin recruits the misfolded proteins to the E2 ubiquitin conjugation complex. This results in the polyubiquitination of misfolded proteins targeting them to degradation (Olzmann JA et al. 2007).
Ub:UBE2N:UBE2V1:PRKN + Misfolded Proteins → Misfolded proteins:PRKN:UBE2N:UBE2V1:Ub
Compartment: cytosol
Where:
  Misfolded Proteins = any of Misfolded cilia proteins, L166P PARK7
  Misfolded proteins:PRKN:UBE2N:UBE2V1:Ub = complex of Ub:UBE2N:UBE2V1:PRKN, Misfolded Proteins
References, PMID: 17846173
Followed by: step 6

Reaction 6: Parkin transfers Ub to misfolded proteins
Misfolded proteins in the cytosol are tagged with ubiquitin molecules via the E2 UBE2N/UBE2V1 conjugation complex and E3 ligase Parkin. Misfolded proteins bind Parkin and subsequently Parkin transfers ubiquitin from E2 complex to the proteins (Olzmann JA et al. 2007).
Misfolded proteins:PRKN:UBE2N:UBE2V1:Ub → Ub:Misfolded proteins:PRKN:UBE2N:UBE2V1
Compartment: cytosol
Where:
  Ub:Misfolded proteins:PRKN:UBE2N:UBE2V1 = complex of UBE2N:UBE2V1:PRKN, Ub-Misfolded Proteins
  UBE2N:UBE2V1:PRKN = complex of UBE2N:UBE2V1, PRKN
  Ub-Misfolded Proteins = any of Ub-Misfolded cilia proteins, Ub-misfolded nascent CFTR, Ub-L166P PARK7
  Ub-Misfolded cilia proteins = any of Ub-Misfolded ARL13B, Ub-Misfolded CETN1, Ub-Misfolded IFT88, Ub-Misfolded PCNT
  Ub-Misfolded ARL13B: with ubiquitinylated lysine
  Ub-Misfolded CETN1: with ubiquitinylated lysine
  Ub-Misfolded IFT88: with ubiquitinylated lysine
  Ub-Misfolded PCNT: with ubiquitinylated lysine
  Ub-misfolded nascent CFTR = complex of misfolded CFTR, ubiquitin
  Ub-L166P PARK7: with ubiquitinylated lysine
References, PMID: 17846173
Followed by: step 7

Reaction 7: Ub:misfolded proteins polymerize to PolyUb:misfolded proteins
Misfolded proteins in the cytosol are targeted to degradation via ubiquitination. The E2 UBE2N/UBE2V1 and E3 ligase ubiquitination system recruits and transfers ubiquitin molecules to misfolded proteins. The E3 ligase Parkin tags the proteins with multiple K63-linked ubiquitin molecules (Olzmann JA et al. 2007).
Ub:Misfolded proteins:PRKN:UBE2N:UBE2V1 → PolyUb:Misfolded proteins:PRKN:UBE2N:UBE2V1
Compartment: cytosol
Where:
  PolyUb:Misfolded proteins:PRKN:UBE2N:UBE2V1 = complex of PolyUb-Misfolded Proteins, UBE2N:UBE2V1:PRKN
  PolyUb-Misfolded Proteins = any of PolyUb-Misfolded cilia proteins, PolyUb-misfolded nascent CFTR, PolyUb-L166P PARK7
  PolyUb-Misfolded cilia proteins = any of PolyUb-Misfolded ARL13B, PolyUb-Misfolded CETN1, PolyUb-Misfolded IFT88, PolyUb-Misfolded PCNT
  PolyUb-Misfolded ARL13B: with ubiquitinylated lysine
  PolyUb-Misfolded CETN1: with ubiquitinylated lysine
  PolyUb-Misfolded IFT88: with ubiquitinylated lysine
  PolyUb-Misfolded PCNT: with ubiquitinylated lysine
  PolyUb-misfolded nascent CFTR = complex of misfolded CFTR, ubiquitin
  PolyUb-L166P PARK7: with ubiquitinylated lysine
References, PMID: 17846173
Followed by: step 8

Reaction 8: PolyUb:misfolded proteins dissociate from PRKN:UBE2N:UBE2V1
Misfolded proteins from cellular stress are destined for degradation via ubiquitination. The E2 ubiquitin conjugating enzymes UBE2N/UBE2V1 and E3 ligase enzyme Parkin recruit and tag multiple K63-linked ubiquitin molecules to the misfolded proteins. Subsequently, the polyubiquitinated proteins dissociate from the E2/E3 system and are driven to degradation (Olzmann JA et al. 2007).
PolyUb:Misfolded proteins:PRKN:UBE2N:UBE2V1 → PolyUb-Misfolded Proteins + UBE2N:UBE2V1:PRKN
Compartment: cytosol
References, PMID: 17846173
Followed by: step 9

Reaction 9: PolyUb-misfolded proteins bind VCP:HDAC6:HSP90:HSF1
When the proteasome machinery is deregulated, misfolded proteins are eliminated by forming aggresomes. To this end, poly-ubiquitinated misfolded proteins bind to a complex comprising of Transitional endoplasmic reticulum ATPase (VCP), Histone deacetylase 6 (HDAC6), Heat shock protein HSP 90 (HSP90) and Heat shock factor protein 1 (HSF1). HDAC6 in the complex interacts with the ubiquitin molecules in the misfolded proteins. Following this binding event, this complex starts dissociating (Boyault C et al. 2007).
PolyUb-Misfolded Proteins + VCP:HDAC6:HSP90:HSF1 → VCP:PolyUb-Misfolded Proteins:HDAC6:HSP90:HSF1
Compartment: cytosol
Where:
  VCP:HDAC6:HSP90:HSF1 = complex of HDAC6, HSP90:HSF1, VCP
  HSP90:HSF1 = complex of HSP90, HSF1
  HSP90 = complex of 2 HSP90AA1(2-732)
  VCP:PolyUb-Misfolded Proteins:HDAC6:HSP90:HSF1 = complex of PolyUb-Misfolded Proteins, VCP:HDAC6:HSP90:HSF1
References, PMID: 17785525
Followed by: step 10

Reaction 10: PolyUb-Misfolded Proteins:HDAC6 dissociate from complex
Histone deacetylase 6 (HDAC6) appears to be a master regulator of the cell protective response to cytotoxic protein aggregate formation (Boyault et al. 2007).
VCP:PolyUb-Misfolded Proteins:HDAC6:HSP90:HSF1 → PolyUb-Misfolded Proteins:HDAC6 + HSP90:HSF1 + VCP
Compartment: cytosol
Where:
  PolyUb-Misfolded Proteins:HDAC6 = complex of PolyUb-Misfolded Proteins, HDAC6
References, PMID: 17785525
Followed by: step 11

Reaction 11: PolyUb-Misfolded Proteins:HDAC6 bind dynein motor
Histone deacetylase 6 (HDAC6) plays a key role in the removal of misfolded proteins when the proteosome system is dysregulated. HDAC6 associates with poly-ubiquitinated misfolded proteins and also to the dynein motor system. Subsequently, this complex of HDAC6,misfolded proteins and dynein motor form aggresomes (Kawaguchi Y et al. 2003).
PolyUb-Misfolded Proteins:HDAC6 + Dynein complex → PolyUb-Misfolded Proteins:HDAC6:Dynein complex
Compartment: cytosol
Where:
  Dynein complex = complex of 2 DLCs, 2 DLIs, DHC dimer, 2 DICs
  DLCs = any of DYNLL1, DYNLL2
  DLIs = any of DYNC1LI2, DYNC1LI1
  DHC dimer = complex of 2 DYNC1H1
  DICs = any of DYNC1I1, DYNC1I2
  PolyUb-Misfolded Proteins:HDAC6:Dynein complex = complex of PolyUb-Misfolded Proteins:HDAC6, Dynein complex
References, PMID: 14675537
Followed by: step 12

Reaction 12: Misfolded proteins:HDAC6:Dynein motor binds microtubule
Histone deacetylase 6 (HDAC6) binds misfolded proteins destined to form aggresomes and subsequently delivers this to dynein motor proteins. HDAC6 can also bind to microtubules thereby anchoring the misfolded proteins and the dynein motor to the microtubule (Hubbert C et al. 2002). Following this, the dynein motors traverse the microtubule to reach the microtubule-organizing center (MTOC).
PolyUb-Misfolded Proteins:HDAC6:Dynein complex + Microtubule → PolyUb-Misfolded Proteins:HDAC6:Microtubule:Dynein complex
Compartment: cytosol
Where:
  Microtubule = complex of 13 Microtubule protofilament
  PolyUb-Misfolded Proteins:HDAC6:Microtubule:Dynein complex = complex of PolyUb-Misfolded Proteins:HDAC6:Dynein complex, Microtubule
References, PMID: 12024216
Followed by: step 13

Reaction 13: Dynein motors transport misfolded proteins
Misfolded proteins are transported from the microtubule to the microtubule-organizing center (MTOC) in a dynein-mediated mechanism. Dynein motors carry the cargo along the microtubules from the plus end to the minus end (Garcia Mata R et al. 1999). Confirmatory experiments were performed in grivet cell lines.
PolyUb-Misfolded Proteins:HDAC6:Microtubule:Dynein complex [cytosol] → PolyUb-Misfolded Proteins:HDAC6:Microtubule:Dynein complex [microtubule organizing center]
References, PMID: 10491388
Followed by: step 14

Reaction 14: PolyUb-Misfolded proteins bind vimentin to form aggresome
Dynein motor complex drives the multi-ubiquitinated misfolded proteins along the microtubule towards the microtubule organizing center. Here, intermediate filament proteins such as vimentin (VIM) are redistributed to ensheath misfolded proteins to form the aggresome (Johnston JA et al. 1998). Subsequently, the aggresome is removed with the help of autophagy machinery.
PolyUb-Misfolded Proteins:HDAC6:Microtubule:Dynein complex + Poly-vimentin → Poly-vimentin:PolyUb-Misfolded Proteins:HDAC6:Microtubule:Dynein complex
Compartment: microtubule organizing center
Where:
  Poly-vimentin:PolyUb-Misfolded Proteins:HDAC6:Microtubule:Dynein complex = complex of PolyUb-Misfolded Proteins:HDAC6:Microtubule:Dynein complex, Poly-vimentin
References, PMID: 9864362
Followed by: step 15

Reaction 15: Aggresome dissociates from dynein and microtubule
Misfolded proteins are transformed into aggresomes at the microtubule organizing center. Dynein motor proteins facilitate the transport of misfolded proteins along the microtubule. Subsequently, the system disassembles to release the aggresome. The aggresome then recruits chaperone to be degraded by the autophagy machinery (Garcia Mata R et al. 1999).
Poly-vimentin:PolyUb-Misfolded Proteins:HDAC6:Microtubule:Dynein complex [microtubule organizing center] → Poly-vimentin:PolyUb-Misfolded Proteins:HDAC6 [cytosol] + Microtubule [cytosol] + Dynein complex [cytosol]
Where:
  Poly-vimentin:PolyUb-Misfolded Proteins:HDAC6 = complex of Poly-vimentin, PolyUb-Misfolded Proteins:HDAC6
References, PMID: 10491388
Followed by: step 12, step 11
Leads on, in another pathway, to: HSPA8 binds substrate (in Chaperone Mediated Autophagy)

Genes (24): ARL13B, CETN1, CFTR, DYNC1H1, DYNC1I1, DYNC1I2, DYNC1LI1, DYNC1LI2, DYNLL1, DYNLL2, HDAC6, HSF1, HSP90AA1, IFT88, PARK7, PCNT, PRKN, RPS27A, UBA52, UBB, UBC, UBE2N, UBE2V1, VCP